A KEGG ortholog group

Pathways:
- Phagosome (map04145)
- map04900 (map04900)
- Thyroid hormone synthesis (map04918)

Functional classification:
- KEGG Orthology (KO) > Brite Hierarchies > Protein families: signaling and cellular processes > Exosome
- Exosome > Exosomal proteins > Exosomal proteins of hepatic cells

This ortholog is serum albumin.
KEGG ortholog K16141
Symbol: ALB

Genes in model organisms:
- Homo sapiens (human): ALB
- Mus musculus (house mouse): Alb
- Rattus norvegicus (rat): Alb

References:
- Townsend JP et al. The phylogenetic informativeness of nucleotide and amino acid sequences for reconstructing the vertebrate tree. J Mol Evol 67:437-47 (2008) PMID:18696029
- Lu J et al. Albumin as a zinc carrier: properties of its high-affinity zinc-binding site. Biochem Soc Trans 36:1317-21 (2008) PMID:19021548
